Category: Hepatitis C
Organism: Homo sapiens
Source: DisGeNet, disease

Members (15):
- CCR5, CD81, CYP2A6, CYP3A4, HFE, IFNA2, IFNG, IFNL3, LOX, LOXL2, LPL, OPRM1, PTPRC, RIGI, SCARB1